TRAPPC13 (Homo sapiens): relations recorded in Comparative Toxicogenomics Database

TRAPPC13 is affected by Resveratrol [PMID 23557933]; acrylamide [PMID 32763439]; aflatoxin M1 [PMID 30928695]; atrazine [PMID 22378314]; butanal [PMID 26079696]; copper(II) sulfate [PMID 19549813]; dicrotophos [PMID 28302478]; formaldehyde [PMID 20655997]; gold molecular entity [PMID 34973136]; hydrogen peroxide [PMID 18951874, 20044591]; lead(0) [PMID 19921347]; leflunomide [PMID 28988120]; potassium chromate [PMID 22714537]; sodium arsenite [PMID 22714537]; thimerosal [PMID 27188386]; vorinostat [PMID 27188386].